# TNFSF15
Organism: Homo sapiens

Complexes listed under this subunit:
- TNFSF15 x3 [PDB; PDB:2re9, PDB:2o0o]